Cycloheximide
Aquarana catesbeiana, Comparative Toxicogenomics Database, MeSH D003513

Interactions in context:
- Cycloheximide inhibits the reaction [Triiodothyronine inhibits the reaction [CRH protein results in increased secretion of TSHB protein]] (PMID 17959175)
